Pathway figure: Two steps for synthesis of USIONPs(PION@E6)
Paper: Ultrasmall iron oxide nanoparticles induced ferroptosis via Beclin1/ATG5-dependent autophagy pathway. Jian Wen, et al. Nano Converg. 2021 Dec;8:10. PMC8017028, F1
Candidate Homo sapiens genes, from OCR of the figure and alias matching: PTPN5, NR4A3

Caption: Two steps for synthesis of USIONPs(PION@E6). DSPE-PEG2000, 1,2-distearoyl-sn-glycero-3-phosphoethanolamine-N-[amino- (PEG)-2000]; E6, chlorin e6; PEG, polyethylene glycol; PION@E6, PEGylated iron oxide nanoparticles loaded with chlorin e6
